Curated chemical-gene interactions, Comparative Toxicogenomics Database
Organism: Xenopus laevis

Interactions in context:
- the compound inhibits the reaction [[6-fluorotestosterone co-treated with Norgestrel] binds to and results in increased activity of AR.L protein] (PMID 33049310)
- the compound binds to and results in increased activity of ESR2.L protein (PMID 33049310)
- the compound binds to and results in increased activity of THRA.L protein (PMID 33049310)

Compound: 1-hydroxypyrene (MeSH C033146)
